MNXR129478: prostaglandin-F synthase

Reaction: prostaglandin D3 + 2 H(+) + NADPH = NADP(+) + prostaglandin F3alpha
Mass and charge balanced.
EC numbers: 1.1.1.188 (prostaglandin-F synthase)

The same reaction in each source database:
- SABIO-RK 10146: H+ + NADPH + Prostaglandin D3 = NADP+ + Prostaglandin F3alpha
